Source: MetaCyc pathway diagram

Processes:
1. 2 a reduced ferredoxin [iron-sulfur] cluster + 2 H+ + a palmitoyl-[acp] + O2 => 2 H2O + a (4Z)-hexadec-4-enoyl-[acp] + 2 an oxidized ferredoxin [iron-sulfur] cluster
   catalysed by: acyl-[acyl-carrier-protein] 4/9-desaturase; acyl-[acp] 4-desaturase [plastid]
2. a (4Z)-hexadec-4-enoyl-[acp] + a malonyl-[acp] + H+ => a (6Z)-3-oxooctadec-6-enoyl-[acp] + acyl-carrier protein + CO2
   catalysed by: 3-oxoacyl-[acyl-carrier-protein] synthase [plastid] (inhibited by cerulenin [plastid])
3. a (6Z)-3-oxooctadec-6-enoyl-[acp] + H+ + NADPH => a (3R,6Z)-3-hydroxyoctadec-6-enoyl-[acp] + NADP+
4. a (3R,6Z)-3-hydroxyoctadec-6-enoyl-[acp] => a (2E,6Z)-octadecadienoyl-[acp] + H2O
5. a (2E,6Z)-octadecadienoyl-[acp] + H+ + NADPH => NADP+ + a petroselinoyl-[acp]
6. a petroselinoyl-[acp] + H2O => petroselinate + acyl-carrier protein + H+

Pathway name: petroselinate biosynthesis

Identifier: PWY-5367
